Organism: Haemophilus influenzae (strain ATCC 51907 / DSM 11121 / KW20 / Rd)

Member: Pyridoxal 5'-phosphate synthase subunit PdxS, gene pdxS (HI_1647), UniProt P45293, EC 4.3.3.6
  aldehydo-D-ribose 5-phosphate + D-glyceraldehyde 3-phosphate + L-glutamine = pyridoxal 5'-phosphate + L-glutamate + phosphate + 3 H2O + H(+) [RHEA:31507]
  Evidence for the pathway: by sequence model
Member: Pyridoxal 5'-phosphate synthase subunit PdxT, gene pdxT (HI_1648), UniProt P45294, EC 4.3.3.6, 3.5.1.2
  aldehydo-D-ribose 5-phosphate + D-glyceraldehyde 3-phosphate + L-glutamine = pyridoxal 5'-phosphate + L-glutamate + phosphate + 3 H2O + H(+) [RHEA:31507]
  L-glutamine + H2O = L-glutamate + NH4(+) [RHEA:15889]
  Function: Catalyzes the hydrolysis of glutamine to glutamate and ammonia as part of the biosynthesis of pyridoxal 5'-phosphate. The resulting ammonia molecule is channeled to the active site of PdxS.
  Evidence for the pathway: by sequence model

Pathway: pyridoxal 5'-phosphate biosynthesis (cofactor biosynthesis) in Haemophilus influenzae (strain ATCC 51907 / DSM 11121 / KW20 / Rd).
